Caption: Schematic representation of the pathway of starch biosynthesis, its subcellular compartmentation, and distribution of flux control in photosynthetic leaves (A) and heterotrophic tissues (B). The reactions of the pathway of starch biosynthesis are catalyzed by the following enzymes: 1, phosphoglucoisomerase; 2, PGM; 3, AGPase; 4, SS; 5, SBE; 6, starch-debranching enzyme; 7, inorganic pyrophosphatase; 8, Suc synthase; 9 UDP-Glc pyrophosphorylase; 10, fructokinase; 11, ATP/ADP translocator; 12, Glc-6-P/Pi translocator; 13, cytosolic AGPase; and 14, ADP-Glc/ADP translocator (steps 13 and 14 are highlighted to be specific for cereal endosperm). The false color symbols represent the relative flux control coefficients (C) of the constituent enzymes, defined as the relation between the fractional change in enzyme activity (Ei) and starch flux (J). Missing symbols represent reactions for which experimental data are missing. Data were taken from and for leaves and from for growing potato tubers.
Paper: Regulation of Starch Biosynthesis in Response to a Fluctuating Environment. Peter Geigenberger. Plant Physiol. 2011 Apr;155(4):1566-1577. PMC3091114, F1
Pathway figure: Schematic representation of the pathway of starch biosynthesis, its subcellular compartmentation, and distribution of flux control in photosynthetic leaves (A) and heterotrophic tissues (B)
